PHB2: innate immunity interactions
Curated in InnateDB. Organism: Homo sapiens.

- ADRB2 interacts with PHB2 (physical association). coimmunoprecipitation, epithelial cell, embryonic kidney cell line, PMID 23798571; affinity chromatography technology, PMID 23798571
- CXCR4 interacts with PHB2 (physical association). anti tag coimmunoprecipitation, epithelial cell, embryonic kidney cell line, PMID 17715399
- RNF2 interacts with PHB2 (physical association). affinity chromatography technology, PMID 18629613; anti bait coimmunoprecipitation, epithelial cell, prostate gland, PMID 24457600; affinity chromatography technology, PMID 24457600
- SUZ12 interacts with PHB2 (physical association). anti bait coimmunoprecipitation, epithelial cell, prostate gland, PMID 24457600; affinity chromatography technology, PMID 24457600